zfpm2b (ZFIN:ZDB-GENE-060130-5)
GO-CAM causal activity model. Organism: Danio rerio.

Annotated activities:
- zfpm2b has protein binding [PMID 16316643]